Rhizopine signalling to control PGPR
Engineering rhizobacteria for sustainable agriculture. Timothy L. Haskett, et al. ISME J. 2021 Apr;15(4):949-964. PMC8114929, F3

a To enable signalling between plants and bacteria, a synthetic biosynthesis pathway has been engineered into barley and Medicago that facilitates production of the rhizopine scyllo-inosamine (SI) from myo-inositol []. b SI biosensor plasmids encoding the periplasmic rhizopine-binding protein MocB and rhizopine-dependent transcription factor MocR can be introduced into bacteria enabling genes placed downstream of the rhizopine-inducible promoter PmocB to be expressed under rhizopine control. c SI signalling circuitry can be used to establish plant host-specific expression of rhizobacterial PGP genes, effectively coupling interactions in the field and preventing growth promotion of non-target plants. SI signalling could also be used to enrich the rhizosphere for engineered bacteria that carry the catabolic moc gene which permits utilisation of SI as a sole carbon and nitrogen source [, , ]. Like most signalling circuitry, the functionality of SI signalling is not ubiquitous across bacterial taxa. By bringing biosynthesis of a secondary signalling molecule such as DAPG depicted here, under SI control, the SI signal could be relayed to diverse bacteria carrying a second cognate inducible or derepressible promoter system such as the DAPG-dependent system controlled by PhlF. SI signalling could also be integrated to control multi-layered biocontainment systems such as that described by Ronchel et al. [] where the essential acdS gene and lacI repressor, targeted for the gef toxin, are each expressed in response to an external stimulus. Integration of this signal could restrict proliferation of engineered rhizobacteria to the rhizosphere.

Possible Homo sapiens genes, matched automatically to the figure's text: SI, PGP, ACD
